Possible Homo sapiens genes, matched automatically to the figure's text: RIT1, WDTC1, RHOD

Caption: The Rho-RNA complex undergoes several isomerization events before reaching a translocation-competent state. The initial complex consists of a transient interaction between an RNA substrate (black) and a positively charged surface of the Rho hexamer (blue) []. Sequence-specific contacts (yellow asterisks) between RNA and the Rho primary binding site lead to the ring opening and threading of the RNA through the central hole of the hexamer [, ]. The RNA then establishes contacts with the secondary binding site of Rho, leading to ring closure []. Using the energy derived from ATP hydrolysis, Rho translocates in a 5′ to 3′ direction until it catches up with a paused RNAP []. The steps of the pathway used as regulatory checkpoints in various gene leaders are shown with arrows and gene names in red.
Paper: Learning from the Leaders: Gene Regulation by the Transcription Termination Factor Rho. Michelle A. Kriner, et al. Trends Biochem Sci. ;41(8):690-699. PMC4967001, Figure 1
Pathway figure: Learning from the Leaders: Gene Regulation by the Transcription Termination Factor Rho
